# GMIP protein (gene GMIP, UniProt A4FV18, BMDBP02365)

Organism: Bos taurus
Type: enzyme
General function: Involved in zinc ion binding

## Associated metabolites
Zinc